Curated chemical-gene interactions, Comparative Toxicogenomics Database
Organism: Danio rerio

Effects on cell and tissue processes:
- [the compound affects embryo development] which affects bone development, in Embryo, Nonmammalian, Jaw (PMID 34838787)
- [the compound affects embryo development] which affects bone development, in Embryo, Nonmammalian, Tail (PMID 34838787)
- [the compound affects embryo development] which affects brain development, in Embryo, Nonmammalian, Cerebral Cortex (PMID 34838787)
- [the compound affects embryo development] which affects developmental growth, in Embryo, Nonmammalian (PMID 34838787)
- the compound affects embryo development, in Embryo, Nonmammalian (PMID 34838787)
- [the compound affects embryo development] which affects eye development, in Embryo, Nonmammalian, Eye (PMID 34838787)
- [the compound affects embryo development] which affects pericardium development, in Embryo, Nonmammalian, Pericardium (PMID 34838787)

Compound: Salmeterol Xinafoate (MeSH D000068299)
